A compound

[Properties]
  Formula: C10H13NO3
  Exact mass: 195.0895
  Mol weight: 195.21

[Reactions]
  Felbamate + H2O <=> this compound + CO2 + Ammonia (R08305)
  this compound + NAD+ <=> 3-Carbamoyl-2-phenylpropionaldehyde + NADH + H+ (R08306, EC 1.1.1.1)

[Pathways]
  Drug metabolism - cytochrome P450 (map00982)

This compound is 2-Phenyl-1,3-propanediol monocarbamate.
KEGG compound C16586

[Cross-references]
  CAS: 25451-53-0
  PubChem: 51090913
  ChEBI: 80585
  J-GLOBAL: J440.350I
